Pathway figure: Differential Expression of Super-Enhancer-Associated Long Non-coding RNAs in Uterine Leiomyomas
Paper: Differential Expression of Super-Enhancer-Associated Long Non-coding RNAs in Uterine Leiomyomas. Tsai-Der Chuang, et al. Reprod Sci. 2022 Oct;29(10):2960-2976. PMC9537225, F4a
Text mining of the figure suggests these Homo sapiens genes: TP53, TP63, TP73, FOXO1, FOXO3, FOXO4, FOXO6, AKT1, AKT2, AKT3, PIK3CA, PIK3CB, PIK3CD, PIK3CG, PIK3R3, PIK3R4, PIK3R5, PIK3R6, PIK3R1, PIK3R2, EGFR, ERBB2, ERBB3, ERBB4, SETD2

Caption: (A–B) The interaction network of significant pathway (Path-Net) is a functional mapping analysis according to KEGG pathway analysis to visualize the differentially upregulated (A) and downregulated (B) expression of SE-associated mRNAs in different clusters. Nods represent different signaling pathways. Lines indicate a trigger relationship between significant pathways
